Operon: citZ to mdh operon
Species: Bacillus subtilis 168
Database: SubtiWiki

Genes in order:
1. citZ (BSU_29140): citrate synthase II
2. icd (BSU_29130): isocitrate dehydrogenase
3. mdh (BSU_29120): malate dehydrogenase

Repressed by: ccpA, ccpC
Mrna stability control: citB
Sigma factor: sigA
